Relations of Homo sapiens SDS in KEGG, through Pathway Commons
These relations were computed from reaction records, so a cited paper may support only one of the underlying steps.

SDS catalyses a step that follows the step catalysed by AGXT; PISD; PSPH [PMID 2674117, 9188776, 9573387, 12213811, 18342636]; PTDSS1 [PMID 2674117]; PTDSS2 [PMID 2674117, 18342636, 19014349]; SPTLC1; SRR.